# Coatomer-Arf1 complex
Organism: Oryctolagus cuniculus
Source: CORUM 5.0

Subunits:
Arcn1
Arf1
COPA
COPB1
COPB2
COPG1
COPZ1
Cope